Reaction: GDP + V3Fuc,III3Fuc-nLc6Cer = V3Fuc-nLc6Cer + GDP-L-fucose
Not balanced or not checked.
Compounds:
- GDP (MNXM1103285; chebi:58189), C10H12N5O11P2, charge -3, SMILES NC1=NC2=C(N=CN2[C@@H]2O[C@H](COP(=O)([O-])OP(=O)([O-])[O-])[C@@H](O)[C@H]2O)C(=O)N1
- V3Fuc,III3Fuc-nLc6Cer (MNXM9221; biggM:fucfuc132galacglcgal14acglcgalgluside_hs)
- V3Fuc-nLc6Cer (MNXM13247; biggM:fuc132galacglcgal14acglcgalgluside_hs)
- GDP-L-fucose (MNXM1364175; chebi:17009), C16H25N5O15P2, charge 0, SMILES C[C@@H]1OC(OP(=O)(O)OP(=O)(O)OC[C@H]2O[C@@H](N3C=NC4=C3N=C(N)NC4=O)[C@H](O)[C@@H]2O)[C@@H](O)[C@H](O)[C@@H]1O

The same reaction in each source database:
- BiGG: GDP C10H12N5O11P2 + H+ + V3Fuc,III3Fuc-nLc6Cer = V3Fuc-nLc6Cer + GDP-L-fucose

Names: Alpha-(1,3)-fucosyltransferase

Source identifiers: BiGG FUT97g
MetaNetX MNXR99759
